L-fucose metabolism in Escherichia coli O157:H7

Class: Carbohydrate metabolism

Member: L-fucose mutarotase, gene fucU (Z4121), UniProt P0AEP0, EC 5.1.3.29
  alpha-L-fucose = beta-L-fucose [RHEA:25580]
  Location: Cytoplasm
  Evidence for the pathway: by sequence model
